Tac4
Organism: Mus musculus
Protein name: Tachykinin-4

Receptors in cell-cell communication lists:
Tacr1 (Substance-P receptor): listed by Baccin 2020, Cain 2020, CellChatDB v2, CellTalkDB, ConnectomeDB2025, NicheNet v1, OmniPath ligrecextra, Skelly 2018; TAC signalling; secreted signaling; KEGG: mmu04080; inferred from the human pair; stimulation; secreted ligand; curators' verdict: not expressed; PMID 23626716, 11786503, 11062498, 15224188
Tacr2 (Substance-K receptor): listed by Baccin 2020, Cain 2020, ConnectomeDB2025, NicheNet v1, OmniPath ligrecextra, Skelly 2018; inferred from the human pair; secreted ligand; curators' verdict: not expressed; PMID 11786503
Tacr3 (Neuromedin-K receptor): listed by Baccin 2020, Cain 2020, ConnectomeDB2025, NicheNet v1, OmniPath ligrecextra, Skelly 2018; inferred from the human pair; secreted ligand; curators' verdict: not expressed; PMID 11786503